Curated chemical-gene interactions, Comparative Toxicogenomics Database (part 103 of 110)
Organism: Homo sapiens

- [NOG protein co-treated with Valproic Acid co-treated with the compound co-treated with 4-(5-benzo(1,3)dioxol-5-yl-4-pyridin-2-yl-1H-imidazol-2-yl)benzamide] results in increased expression of RAB38 mRNA (PMID 27188386)
- [NOG protein co-treated with Valproic Acid co-treated with the compound co-treated with 4-(5-benzo(1,3)dioxol-5-yl-4-pyridin-2-yl-1H-imidazol-2-yl)benzamide] results in increased expression of RAB3C mRNA (PMID 27188386)
- [NOG protein co-treated with Valproic Acid co-treated with the compound co-treated with 4-(5-benzo(1,3)dioxol-5-yl-4-pyridin-2-yl-1H-imidazol-2-yl)benzamide] results in increased expression of RAB40B mRNA (PMID 27188386)
- [NOG protein co-treated with Valproic Acid co-treated with the compound co-treated with 4-(5-benzo(1,3)dioxol-5-yl-4-pyridin-2-yl-1H-imidazol-2-yl)benzamide] results in increased expression of RAB7A mRNA (PMID 27188386)
- [NOG protein co-treated with Valproic Acid co-treated with the compound co-treated with 4-(5-benzo(1,3)dioxol-5-yl-4-pyridin-2-yl-1H-imidazol-2-yl)benzamide] results in increased expression of RABGAP1L mRNA (PMID 27188386)
- [NOG protein co-treated with Valproic Acid co-treated with the compound co-treated with 4-(5-benzo(1,3)dioxol-5-yl-4-pyridin-2-yl-1H-imidazol-2-yl)benzamide] results in increased expression of RABGGTB mRNA (PMID 27188386)
- [NOG protein co-treated with Valproic Acid co-treated with the compound co-treated with 4-(5-benzo(1,3)dioxol-5-yl-4-pyridin-2-yl-1H-imidazol-2-yl)benzamide] results in increased expression of RAC2 mRNA (PMID 27188386)
- [NOG protein co-treated with Valproic Acid co-treated with the compound co-treated with 4-(5-benzo(1,3)dioxol-5-yl-4-pyridin-2-yl-1H-imidazol-2-yl)benzamide] results in increased expression of RAD51B mRNA (PMID 27188386)
- [NOG protein co-treated with Valproic Acid co-treated with the compound co-treated with 4-(5-benzo(1,3)dioxol-5-yl-4-pyridin-2-yl-1H-imidazol-2-yl)benzamide] results in increased expression of RAD51C mRNA (PMID 27188386)
- [NOG protein co-treated with Valproic Acid co-treated with the compound co-treated with 4-(5-benzo(1,3)dioxol-5-yl-4-pyridin-2-yl-1H-imidazol-2-yl)benzamide] results in increased expression of RADX mRNA (PMID 27188386)
- [NOG protein co-treated with Valproic Acid co-treated with the compound co-treated with 4-(5-benzo(1,3)dioxol-5-yl-4-pyridin-2-yl-1H-imidazol-2-yl)benzamide] results in increased expression of RAG1 mRNA (PMID 27188386)
- [NOG protein co-treated with Valproic Acid co-treated with the compound co-treated with 4-(5-benzo(1,3)dioxol-5-yl-4-pyridin-2-yl-1H-imidazol-2-yl)benzamide] results in increased expression of RAMP1 mRNA (PMID 27188386)
- [NOG protein co-treated with Valproic Acid co-treated with the compound co-treated with 4-(5-benzo(1,3)dioxol-5-yl-4-pyridin-2-yl-1H-imidazol-2-yl)benzamide] results in increased expression of RAP1GAP mRNA (PMID 27188386)
- [NOG protein co-treated with Valproic Acid co-treated with the compound co-treated with 4-(5-benzo(1,3)dioxol-5-yl-4-pyridin-2-yl-1H-imidazol-2-yl)benzamide] results in increased expression of RAP1GDS1 mRNA (PMID 27188386)
- [NOG protein co-treated with Valproic Acid co-treated with the compound co-treated with 4-(5-benzo(1,3)dioxol-5-yl-4-pyridin-2-yl-1H-imidazol-2-yl)benzamide] results in increased expression of RARRES2 mRNA (PMID 27188386)
- [NOG protein co-treated with Valproic Acid co-treated with the compound co-treated with 4-(5-benzo(1,3)dioxol-5-yl-4-pyridin-2-yl-1H-imidazol-2-yl)benzamide] results in increased expression of RASEF mRNA (PMID 27188386)
- [NOG protein co-treated with Valproic Acid co-treated with the compound co-treated with 4-(5-benzo(1,3)dioxol-5-yl-4-pyridin-2-yl-1H-imidazol-2-yl)benzamide] results in increased expression of RASGEF1A mRNA (PMID 27188386)
- [NOG protein co-treated with Valproic Acid co-treated with the compound co-treated with 4-(5-benzo(1,3)dioxol-5-yl-4-pyridin-2-yl-1H-imidazol-2-yl)benzamide] results in increased expression of RASGRP1 mRNA (PMID 27188386)
- [NOG protein co-treated with Valproic Acid co-treated with the compound co-treated with 4-(5-benzo(1,3)dioxol-5-yl-4-pyridin-2-yl-1H-imidazol-2-yl)benzamide] results in increased expression of RASGRP2 mRNA (PMID 27188386)
- [NOG protein co-treated with Valproic Acid co-treated with the compound co-treated with 4-(5-benzo(1,3)dioxol-5-yl-4-pyridin-2-yl-1H-imidazol-2-yl)benzamide] results in increased expression of RASL11B mRNA (PMID 27188386)
- [NOG protein co-treated with Valproic Acid co-treated with the compound co-treated with 4-(5-benzo(1,3)dioxol-5-yl-4-pyridin-2-yl-1H-imidazol-2-yl)benzamide] results in increased expression of RASL12 mRNA (PMID 27188386)
- [NOG protein co-treated with Valproic Acid co-treated with the compound co-treated with 4-(5-benzo(1,3)dioxol-5-yl-4-pyridin-2-yl-1H-imidazol-2-yl)benzamide] results in increased expression of RASSF3 mRNA (PMID 27188386)
- [NOG protein co-treated with Valproic Acid co-treated with the compound co-treated with 4-(5-benzo(1,3)dioxol-5-yl-4-pyridin-2-yl-1H-imidazol-2-yl)benzamide] results in increased expression of RASSF6 mRNA (PMID 27188386)
- [NOG protein co-treated with Valproic Acid co-treated with the compound co-treated with 4-(5-benzo(1,3)dioxol-5-yl-4-pyridin-2-yl-1H-imidazol-2-yl)benzamide] results in increased expression of RBFOX1 mRNA (PMID 27188386)
- [NOG protein co-treated with Valproic Acid co-treated with the compound co-treated with 4-(5-benzo(1,3)dioxol-5-yl-4-pyridin-2-yl-1H-imidazol-2-yl)benzamide] results in increased expression of RBM43 mRNA (PMID 27188386)
- [NOG protein co-treated with Valproic Acid co-treated with the compound co-treated with 4-(5-benzo(1,3)dioxol-5-yl-4-pyridin-2-yl-1H-imidazol-2-yl)benzamide] results in increased expression of RBM47 mRNA (PMID 27188386)
- [NOG protein co-treated with Valproic Acid co-treated with the compound co-treated with 4-(5-benzo(1,3)dioxol-5-yl-4-pyridin-2-yl-1H-imidazol-2-yl)benzamide] results in increased expression of RBMS3 mRNA (PMID 27188386)
- [NOG protein co-treated with Valproic Acid co-treated with the compound co-treated with 4-(5-benzo(1,3)dioxol-5-yl-4-pyridin-2-yl-1H-imidazol-2-yl)benzamide] results in increased expression of RBP1 mRNA (PMID 27188386)
- [NOG protein co-treated with Valproic Acid co-treated with the compound co-treated with 4-(5-benzo(1,3)dioxol-5-yl-4-pyridin-2-yl-1H-imidazol-2-yl)benzamide] results in increased expression of RBP7 mRNA (PMID 27188386)
- [NOG protein co-treated with Valproic Acid co-treated with the compound co-treated with 4-(5-benzo(1,3)dioxol-5-yl-4-pyridin-2-yl-1H-imidazol-2-yl)benzamide] results in increased expression of RBPMS2 mRNA (PMID 27188386)
- [NOG protein co-treated with Valproic Acid co-treated with the compound co-treated with 4-(5-benzo(1,3)dioxol-5-yl-4-pyridin-2-yl-1H-imidazol-2-yl)benzamide] results in increased expression of RBPMS mRNA (PMID 27188386)
- [NOG protein co-treated with Valproic Acid co-treated with the compound co-treated with 4-(5-benzo(1,3)dioxol-5-yl-4-pyridin-2-yl-1H-imidazol-2-yl)benzamide] results in increased expression of RCAN1 mRNA (PMID 27188386)
- [NOG protein co-treated with Valproic Acid co-treated with the compound co-treated with 4-(5-benzo(1,3)dioxol-5-yl-4-pyridin-2-yl-1H-imidazol-2-yl)benzamide] results in increased expression of RCN3 mRNA (PMID 27188386)
- [NOG protein co-treated with Valproic Acid co-treated with the compound co-treated with 4-(5-benzo(1,3)dioxol-5-yl-4-pyridin-2-yl-1H-imidazol-2-yl)benzamide] results in increased expression of RCSD1 mRNA (PMID 27188386)
- [NOG protein co-treated with Valproic Acid co-treated with the compound co-treated with 4-(5-benzo(1,3)dioxol-5-yl-4-pyridin-2-yl-1H-imidazol-2-yl)benzamide] results in increased expression of RDH10 mRNA (PMID 27188386)
- [NOG protein co-treated with Valproic Acid co-treated with the compound co-treated with 4-(5-benzo(1,3)dioxol-5-yl-4-pyridin-2-yl-1H-imidazol-2-yl)benzamide] results in increased expression of REEP1 mRNA (PMID 27188386)
- [NOG protein co-treated with Valproic Acid co-treated with the compound co-treated with 4-(5-benzo(1,3)dioxol-5-yl-4-pyridin-2-yl-1H-imidazol-2-yl)benzamide] results in increased expression of REEP5 mRNA (PMID 27188386)
- [NOG protein co-treated with Valproic Acid co-treated with the compound co-treated with 4-(5-benzo(1,3)dioxol-5-yl-4-pyridin-2-yl-1H-imidazol-2-yl)benzamide] results in increased expression of RELL1 mRNA (PMID 27188386)
- [NOG protein co-treated with Valproic Acid co-treated with the compound co-treated with 4-(5-benzo(1,3)dioxol-5-yl-4-pyridin-2-yl-1H-imidazol-2-yl)benzamide] results in increased expression of RELN mRNA (PMID 27188386)
- [NOG protein co-treated with Valproic Acid co-treated with the compound co-treated with 4-(5-benzo(1,3)dioxol-5-yl-4-pyridin-2-yl-1H-imidazol-2-yl)benzamide] results in increased expression of RERG mRNA (PMID 27188386)
- [NOG protein co-treated with Valproic Acid co-treated with the compound co-treated with 4-(5-benzo(1,3)dioxol-5-yl-4-pyridin-2-yl-1H-imidazol-2-yl)benzamide] results in increased expression of RET mRNA (PMID 27188386)
- [NOG protein co-treated with Valproic Acid co-treated with the compound co-treated with 4-(5-benzo(1,3)dioxol-5-yl-4-pyridin-2-yl-1H-imidazol-2-yl)benzamide] results in increased expression of RETREG1 mRNA (PMID 27188386)
- [NOG protein co-treated with Valproic Acid co-treated with the compound co-treated with 4-(5-benzo(1,3)dioxol-5-yl-4-pyridin-2-yl-1H-imidazol-2-yl)benzamide] results in increased expression of REXO2 mRNA (PMID 27188386)
- [NOG protein co-treated with Valproic Acid co-treated with the compound co-treated with 4-(5-benzo(1,3)dioxol-5-yl-4-pyridin-2-yl-1H-imidazol-2-yl)benzamide] results in increased expression of RFLNB mRNA (PMID 27188386)
- [NOG protein co-treated with Valproic Acid co-treated with the compound co-treated with 4-(5-benzo(1,3)dioxol-5-yl-4-pyridin-2-yl-1H-imidazol-2-yl)benzamide] results in increased expression of RFTN1 mRNA (PMID 27188386)
- [NOG protein co-treated with Valproic Acid co-treated with the compound co-treated with 4-(5-benzo(1,3)dioxol-5-yl-4-pyridin-2-yl-1H-imidazol-2-yl)benzamide] results in increased expression of RFTN2 mRNA (PMID 27188386)
- [NOG protein co-treated with Valproic Acid co-treated with the compound co-treated with 4-(5-benzo(1,3)dioxol-5-yl-4-pyridin-2-yl-1H-imidazol-2-yl)benzamide] results in increased expression of RFX2 mRNA (PMID 27188386)
- [NOG protein co-treated with Valproic Acid co-treated with the compound co-treated with 4-(5-benzo(1,3)dioxol-5-yl-4-pyridin-2-yl-1H-imidazol-2-yl)benzamide] results in increased expression of RGCC mRNA (PMID 27188386)
- [NOG protein co-treated with Valproic Acid co-treated with the compound co-treated with 4-(5-benzo(1,3)dioxol-5-yl-4-pyridin-2-yl-1H-imidazol-2-yl)benzamide] results in increased expression of RGL3 mRNA (PMID 27188386)
- [NOG protein co-treated with Valproic Acid co-treated with the compound co-treated with 4-(5-benzo(1,3)dioxol-5-yl-4-pyridin-2-yl-1H-imidazol-2-yl)benzamide] results in increased expression of RGS10 mRNA (PMID 27188386)
- [NOG protein co-treated with Valproic Acid co-treated with the compound co-treated with 4-(5-benzo(1,3)dioxol-5-yl-4-pyridin-2-yl-1H-imidazol-2-yl)benzamide] results in increased expression of RGS4 mRNA (PMID 27188386)
- [NOG protein co-treated with Valproic Acid co-treated with the compound co-treated with 4-(5-benzo(1,3)dioxol-5-yl-4-pyridin-2-yl-1H-imidazol-2-yl)benzamide] results in increased expression of RGS5 mRNA (PMID 27188386)
- [NOG protein co-treated with Valproic Acid co-treated with the compound co-treated with 4-(5-benzo(1,3)dioxol-5-yl-4-pyridin-2-yl-1H-imidazol-2-yl)benzamide] results in increased expression of RGS7 mRNA (PMID 27188386)
- [NOG protein co-treated with Valproic Acid co-treated with the compound co-treated with 4-(5-benzo(1,3)dioxol-5-yl-4-pyridin-2-yl-1H-imidazol-2-yl)benzamide] results in increased expression of RHOB mRNA (PMID 27188386)
- [NOG protein co-treated with Valproic Acid co-treated with the compound co-treated with 4-(5-benzo(1,3)dioxol-5-yl-4-pyridin-2-yl-1H-imidazol-2-yl)benzamide] results in increased expression of RHOBTB2 mRNA (PMID 27188386)
- [NOG protein co-treated with Valproic Acid co-treated with the compound co-treated with 4-(5-benzo(1,3)dioxol-5-yl-4-pyridin-2-yl-1H-imidazol-2-yl)benzamide] results in increased expression of RHOBTB3 mRNA (PMID 27188386)
- [NOG protein co-treated with Valproic Acid co-treated with the compound co-treated with 4-(5-benzo(1,3)dioxol-5-yl-4-pyridin-2-yl-1H-imidazol-2-yl)benzamide] results in increased expression of RHOF mRNA (PMID 27188386)
- [NOG protein co-treated with Valproic Acid co-treated with the compound co-treated with 4-(5-benzo(1,3)dioxol-5-yl-4-pyridin-2-yl-1H-imidazol-2-yl)benzamide] results in increased expression of RHOJ mRNA (PMID 27188386)
- [NOG protein co-treated with Valproic Acid co-treated with the compound co-treated with 4-(5-benzo(1,3)dioxol-5-yl-4-pyridin-2-yl-1H-imidazol-2-yl)benzamide] results in increased expression of RHOQ mRNA (PMID 27188386)
- [NOG protein co-treated with Valproic Acid co-treated with the compound co-treated with 4-(5-benzo(1,3)dioxol-5-yl-4-pyridin-2-yl-1H-imidazol-2-yl)benzamide] results in increased expression of RIGI mRNA (PMID 27188386)
- [NOG protein co-treated with Valproic Acid co-treated with the compound co-treated with 4-(5-benzo(1,3)dioxol-5-yl-4-pyridin-2-yl-1H-imidazol-2-yl)benzamide] results in increased expression of RIMBP2 mRNA (PMID 27188386)
- [NOG protein co-treated with Valproic Acid co-treated with the compound co-treated with 4-(5-benzo(1,3)dioxol-5-yl-4-pyridin-2-yl-1H-imidazol-2-yl)benzamide] results in increased expression of RIMS1 mRNA (PMID 27188386)
- [NOG protein co-treated with Valproic Acid co-treated with the compound co-treated with 4-(5-benzo(1,3)dioxol-5-yl-4-pyridin-2-yl-1H-imidazol-2-yl)benzamide] results in increased expression of RIMS2 mRNA (PMID 27188386)
- [NOG protein co-treated with Valproic Acid co-treated with the compound co-treated with 4-(5-benzo(1,3)dioxol-5-yl-4-pyridin-2-yl-1H-imidazol-2-yl)benzamide] results in increased expression of RIOX2 mRNA (PMID 27188386)
- [NOG protein co-treated with Valproic Acid co-treated with the compound co-treated with 4-(5-benzo(1,3)dioxol-5-yl-4-pyridin-2-yl-1H-imidazol-2-yl)benzamide] results in increased expression of RIPK4 mRNA (PMID 27188386)
- [NOG protein co-treated with Valproic Acid co-treated with the compound co-treated with 4-(5-benzo(1,3)dioxol-5-yl-4-pyridin-2-yl-1H-imidazol-2-yl)benzamide] results in increased expression of RIPOR2 mRNA (PMID 27188386)
- [NOG protein co-treated with Valproic Acid co-treated with the compound co-treated with 4-(5-benzo(1,3)dioxol-5-yl-4-pyridin-2-yl-1H-imidazol-2-yl)benzamide] results in increased expression of RLIM mRNA (PMID 27188386)
- [NOG protein co-treated with Valproic Acid co-treated with the compound co-treated with 4-(5-benzo(1,3)dioxol-5-yl-4-pyridin-2-yl-1H-imidazol-2-yl)benzamide] results in increased expression of RNASE4 mRNA (PMID 27188386)
- [NOG protein co-treated with Valproic Acid co-treated with the compound co-treated with 4-(5-benzo(1,3)dioxol-5-yl-4-pyridin-2-yl-1H-imidazol-2-yl)benzamide] results in increased expression of RND3 mRNA (PMID 27188386)
- [NOG protein co-treated with Valproic Acid co-treated with the compound co-treated with 4-(5-benzo(1,3)dioxol-5-yl-4-pyridin-2-yl-1H-imidazol-2-yl)benzamide] results in increased expression of RNF128 mRNA (PMID 27188386)
- [NOG protein co-treated with Valproic Acid co-treated with the compound co-treated with 4-(5-benzo(1,3)dioxol-5-yl-4-pyridin-2-yl-1H-imidazol-2-yl)benzamide] results in increased expression of RNF144B mRNA (PMID 27188386)
- [NOG protein co-treated with Valproic Acid co-treated with the compound co-treated with 4-(5-benzo(1,3)dioxol-5-yl-4-pyridin-2-yl-1H-imidazol-2-yl)benzamide] results in increased expression of RNF150 mRNA (PMID 27188386)
- [NOG protein co-treated with Valproic Acid co-treated with the compound co-treated with 4-(5-benzo(1,3)dioxol-5-yl-4-pyridin-2-yl-1H-imidazol-2-yl)benzamide] results in increased expression of RNF157 mRNA (PMID 27188386)
- [NOG protein co-treated with Valproic Acid co-treated with the compound co-treated with 4-(5-benzo(1,3)dioxol-5-yl-4-pyridin-2-yl-1H-imidazol-2-yl)benzamide] results in increased expression of RNF43 mRNA (PMID 27188386)
- [NOG protein co-treated with Valproic Acid co-treated with the compound co-treated with 4-(5-benzo(1,3)dioxol-5-yl-4-pyridin-2-yl-1H-imidazol-2-yl)benzamide] results in increased expression of RNFT1 mRNA (PMID 27188386)
- [NOG protein co-treated with Valproic Acid co-treated with the compound co-treated with 4-(5-benzo(1,3)dioxol-5-yl-4-pyridin-2-yl-1H-imidazol-2-yl)benzamide] results in increased expression of ROBO2 mRNA (PMID 27188386)
- [NOG protein co-treated with Valproic Acid co-treated with the compound co-treated with 4-(5-benzo(1,3)dioxol-5-yl-4-pyridin-2-yl-1H-imidazol-2-yl)benzamide] results in increased expression of ROR1 mRNA (PMID 27188386)
- [NOG protein co-treated with Valproic Acid co-treated with the compound co-treated with 4-(5-benzo(1,3)dioxol-5-yl-4-pyridin-2-yl-1H-imidazol-2-yl)benzamide] results in increased expression of ROR2 mRNA (PMID 27188386)
- [NOG protein co-treated with Valproic Acid co-treated with the compound co-treated with 4-(5-benzo(1,3)dioxol-5-yl-4-pyridin-2-yl-1H-imidazol-2-yl)benzamide] results in increased expression of RORA mRNA (PMID 27188386)
- [NOG protein co-treated with Valproic Acid co-treated with the compound co-treated with 4-(5-benzo(1,3)dioxol-5-yl-4-pyridin-2-yl-1H-imidazol-2-yl)benzamide] results in increased expression of RPL15 mRNA (PMID 27188386)
- [NOG protein co-treated with Valproic Acid co-treated with the compound co-treated with 4-(5-benzo(1,3)dioxol-5-yl-4-pyridin-2-yl-1H-imidazol-2-yl)benzamide] results in increased expression of RPL22L1 mRNA (PMID 27188386)
- [NOG protein co-treated with Valproic Acid co-treated with the compound co-treated with 4-(5-benzo(1,3)dioxol-5-yl-4-pyridin-2-yl-1H-imidazol-2-yl)benzamide] results in increased expression of RPP25 mRNA (PMID 27188386)
- [NOG protein co-treated with Valproic Acid co-treated with the compound co-treated with 4-(5-benzo(1,3)dioxol-5-yl-4-pyridin-2-yl-1H-imidazol-2-yl)benzamide] results in increased expression of RPP40 mRNA (PMID 27188386)
- [NOG protein co-treated with Valproic Acid co-treated with the compound co-treated with 4-(5-benzo(1,3)dioxol-5-yl-4-pyridin-2-yl-1H-imidazol-2-yl)benzamide] results in increased expression of RPRML mRNA (PMID 27188386)
- [NOG protein co-treated with Valproic Acid co-treated with the compound co-treated with 4-(5-benzo(1,3)dioxol-5-yl-4-pyridin-2-yl-1H-imidazol-2-yl)benzamide] results in increased expression of RPRM mRNA (PMID 27188386)
- [NOG protein co-treated with Valproic Acid co-treated with the compound co-treated with 4-(5-benzo(1,3)dioxol-5-yl-4-pyridin-2-yl-1H-imidazol-2-yl)benzamide] results in increased expression of RPS24 mRNA (PMID 27188386)
- [NOG protein co-treated with Valproic Acid co-treated with the compound co-treated with 4-(5-benzo(1,3)dioxol-5-yl-4-pyridin-2-yl-1H-imidazol-2-yl)benzamide] results in increased expression of RPS27L mRNA (PMID 27188386)
- [NOG protein co-treated with Valproic Acid co-treated with the compound co-treated with 4-(5-benzo(1,3)dioxol-5-yl-4-pyridin-2-yl-1H-imidazol-2-yl)benzamide] results in increased expression of RPUSD3 mRNA (PMID 27188386)
- [NOG protein co-treated with Valproic Acid co-treated with the compound co-treated with 4-(5-benzo(1,3)dioxol-5-yl-4-pyridin-2-yl-1H-imidazol-2-yl)benzamide] results in increased expression of RRAGD mRNA (PMID 27188386)
- [NOG protein co-treated with Valproic Acid co-treated with the compound co-treated with 4-(5-benzo(1,3)dioxol-5-yl-4-pyridin-2-yl-1H-imidazol-2-yl)benzamide] results in increased expression of RRBP1 mRNA (PMID 27188386)
- [NOG protein co-treated with Valproic Acid co-treated with the compound co-treated with 4-(5-benzo(1,3)dioxol-5-yl-4-pyridin-2-yl-1H-imidazol-2-yl)benzamide] results in increased expression of RREB1 mRNA (PMID 27188386)
- [NOG protein co-treated with Valproic Acid co-treated with the compound co-treated with 4-(5-benzo(1,3)dioxol-5-yl-4-pyridin-2-yl-1H-imidazol-2-yl)benzamide] results in increased expression of RRP15 mRNA (PMID 27188386)
- [NOG protein co-treated with Valproic Acid co-treated with the compound co-treated with 4-(5-benzo(1,3)dioxol-5-yl-4-pyridin-2-yl-1H-imidazol-2-yl)benzamide] results in increased expression of RRS1 mRNA (PMID 27188386)
- [NOG protein co-treated with Valproic Acid co-treated with the compound co-treated with 4-(5-benzo(1,3)dioxol-5-yl-4-pyridin-2-yl-1H-imidazol-2-yl)benzamide] results in increased expression of RSU1 mRNA (PMID 27188386)
- [NOG protein co-treated with Valproic Acid co-treated with the compound co-treated with 4-(5-benzo(1,3)dioxol-5-yl-4-pyridin-2-yl-1H-imidazol-2-yl)benzamide] results in increased expression of RTN2 mRNA (PMID 27188386)
- [NOG protein co-treated with Valproic Acid co-treated with the compound co-treated with 4-(5-benzo(1,3)dioxol-5-yl-4-pyridin-2-yl-1H-imidazol-2-yl)benzamide] results in increased expression of RTN4IP1 mRNA (PMID 27188386)
- [NOG protein co-treated with Valproic Acid co-treated with the compound co-treated with 4-(5-benzo(1,3)dioxol-5-yl-4-pyridin-2-yl-1H-imidazol-2-yl)benzamide] results in increased expression of RUBCNL mRNA (PMID 27188386)
- [NOG protein co-treated with Valproic Acid co-treated with the compound co-treated with 4-(5-benzo(1,3)dioxol-5-yl-4-pyridin-2-yl-1H-imidazol-2-yl)benzamide] results in increased expression of RUFY2 mRNA (PMID 27188386)
- [NOG protein co-treated with Valproic Acid co-treated with the compound co-treated with 4-(5-benzo(1,3)dioxol-5-yl-4-pyridin-2-yl-1H-imidazol-2-yl)benzamide] results in increased expression of RUNDC3B mRNA (PMID 27188386)
- [NOG protein co-treated with Valproic Acid co-treated with the compound co-treated with 4-(5-benzo(1,3)dioxol-5-yl-4-pyridin-2-yl-1H-imidazol-2-yl)benzamide] results in increased expression of RUNX1T1 mRNA (PMID 27188386)
- [NOG protein co-treated with Valproic Acid co-treated with the compound co-treated with 4-(5-benzo(1,3)dioxol-5-yl-4-pyridin-2-yl-1H-imidazol-2-yl)benzamide] results in increased expression of RUNX2 mRNA (PMID 27188386)
- [NOG protein co-treated with Valproic Acid co-treated with the compound co-treated with 4-(5-benzo(1,3)dioxol-5-yl-4-pyridin-2-yl-1H-imidazol-2-yl)benzamide] results in increased expression of RUNX3 mRNA (PMID 27188386)
- [NOG protein co-treated with Valproic Acid co-treated with the compound co-treated with 4-(5-benzo(1,3)dioxol-5-yl-4-pyridin-2-yl-1H-imidazol-2-yl)benzamide] results in increased expression of S100A10 mRNA (PMID 27188386)
- [NOG protein co-treated with Valproic Acid co-treated with the compound co-treated with 4-(5-benzo(1,3)dioxol-5-yl-4-pyridin-2-yl-1H-imidazol-2-yl)benzamide] results in increased expression of S100A11 mRNA (PMID 27188386)
- [NOG protein co-treated with Valproic Acid co-treated with the compound co-treated with 4-(5-benzo(1,3)dioxol-5-yl-4-pyridin-2-yl-1H-imidazol-2-yl)benzamide] results in increased expression of S100A14 mRNA (PMID 27188386)
- [NOG protein co-treated with Valproic Acid co-treated with the compound co-treated with 4-(5-benzo(1,3)dioxol-5-yl-4-pyridin-2-yl-1H-imidazol-2-yl)benzamide] results in increased expression of S100A4 mRNA (PMID 27188386)
- [NOG protein co-treated with Valproic Acid co-treated with the compound co-treated with 4-(5-benzo(1,3)dioxol-5-yl-4-pyridin-2-yl-1H-imidazol-2-yl)benzamide] results in increased expression of S100A6 mRNA (PMID 27188386)
- [NOG protein co-treated with Valproic Acid co-treated with the compound co-treated with 4-(5-benzo(1,3)dioxol-5-yl-4-pyridin-2-yl-1H-imidazol-2-yl)benzamide] results in increased expression of S100A8 mRNA (PMID 27188386)
- [NOG protein co-treated with Valproic Acid co-treated with the compound co-treated with 4-(5-benzo(1,3)dioxol-5-yl-4-pyridin-2-yl-1H-imidazol-2-yl)benzamide] results in increased expression of S100B mRNA (PMID 27188386)
- [NOG protein co-treated with Valproic Acid co-treated with the compound co-treated with 4-(5-benzo(1,3)dioxol-5-yl-4-pyridin-2-yl-1H-imidazol-2-yl)benzamide] results in increased expression of S1PR5 mRNA (PMID 27188386)
- [NOG protein co-treated with Valproic Acid co-treated with the compound co-treated with 4-(5-benzo(1,3)dioxol-5-yl-4-pyridin-2-yl-1H-imidazol-2-yl)benzamide] results in increased expression of SAMD4A mRNA (PMID 27188386)
- [NOG protein co-treated with Valproic Acid co-treated with the compound co-treated with 4-(5-benzo(1,3)dioxol-5-yl-4-pyridin-2-yl-1H-imidazol-2-yl)benzamide] results in increased expression of SAMHD1 mRNA (PMID 27188386)
- [NOG protein co-treated with Valproic Acid co-treated with the compound co-treated with 4-(5-benzo(1,3)dioxol-5-yl-4-pyridin-2-yl-1H-imidazol-2-yl)benzamide] results in increased expression of SAR1B mRNA (PMID 27188386)
- [NOG protein co-treated with Valproic Acid co-treated with the compound co-treated with 4-(5-benzo(1,3)dioxol-5-yl-4-pyridin-2-yl-1H-imidazol-2-yl)benzamide] results in increased expression of SAT1 mRNA (PMID 27188386)
- [NOG protein co-treated with Valproic Acid co-treated with the compound co-treated with 4-(5-benzo(1,3)dioxol-5-yl-4-pyridin-2-yl-1H-imidazol-2-yl)benzamide] results in increased expression of SATB2 mRNA (PMID 27188386)
- [NOG protein co-treated with Valproic Acid co-treated with the compound co-treated with 4-(5-benzo(1,3)dioxol-5-yl-4-pyridin-2-yl-1H-imidazol-2-yl)benzamide] results in increased expression of SC5D mRNA (PMID 27188386)
- [NOG protein co-treated with Valproic Acid co-treated with the compound co-treated with 4-(5-benzo(1,3)dioxol-5-yl-4-pyridin-2-yl-1H-imidazol-2-yl)benzamide] results in increased expression of SCFD2 mRNA (PMID 27188386)
- [NOG protein co-treated with Valproic Acid co-treated with the compound co-treated with 4-(5-benzo(1,3)dioxol-5-yl-4-pyridin-2-yl-1H-imidazol-2-yl)benzamide] results in increased expression of SCG2 mRNA (PMID 27188386)
- [NOG protein co-treated with Valproic Acid co-treated with the compound co-treated with 4-(5-benzo(1,3)dioxol-5-yl-4-pyridin-2-yl-1H-imidazol-2-yl)benzamide] results in increased expression of SCG3 mRNA (PMID 27188386)
- [NOG protein co-treated with Valproic Acid co-treated with the compound co-treated with 4-(5-benzo(1,3)dioxol-5-yl-4-pyridin-2-yl-1H-imidazol-2-yl)benzamide] results in increased expression of SCGB3A2 mRNA (PMID 27188386)
- [NOG protein co-treated with Valproic Acid co-treated with the compound co-treated with 4-(5-benzo(1,3)dioxol-5-yl-4-pyridin-2-yl-1H-imidazol-2-yl)benzamide] results in increased expression of SCIN mRNA (PMID 27188386)
- [NOG protein co-treated with Valproic Acid co-treated with the compound co-treated with 4-(5-benzo(1,3)dioxol-5-yl-4-pyridin-2-yl-1H-imidazol-2-yl)benzamide] results in increased expression of SCLT1 mRNA (PMID 27188386)
- [NOG protein co-treated with Valproic Acid co-treated with the compound co-treated with 4-(5-benzo(1,3)dioxol-5-yl-4-pyridin-2-yl-1H-imidazol-2-yl)benzamide] results in increased expression of SCML1 mRNA (PMID 27188386)
- [NOG protein co-treated with Valproic Acid co-treated with the compound co-treated with 4-(5-benzo(1,3)dioxol-5-yl-4-pyridin-2-yl-1H-imidazol-2-yl)benzamide] results in increased expression of SCN1A mRNA (PMID 27188386)
- [NOG protein co-treated with Valproic Acid co-treated with the compound co-treated with 4-(5-benzo(1,3)dioxol-5-yl-4-pyridin-2-yl-1H-imidazol-2-yl)benzamide] results in increased expression of SCN2B mRNA (PMID 27188386)
- [NOG protein co-treated with Valproic Acid co-treated with the compound co-treated with 4-(5-benzo(1,3)dioxol-5-yl-4-pyridin-2-yl-1H-imidazol-2-yl)benzamide] results in increased expression of SCN3A mRNA (PMID 27188386)
- [NOG protein co-treated with Valproic Acid co-treated with the compound co-treated with 4-(5-benzo(1,3)dioxol-5-yl-4-pyridin-2-yl-1H-imidazol-2-yl)benzamide] results in increased expression of SCN4B mRNA (PMID 27188386)
- [NOG protein co-treated with Valproic Acid co-treated with the compound co-treated with 4-(5-benzo(1,3)dioxol-5-yl-4-pyridin-2-yl-1H-imidazol-2-yl)benzamide] results in increased expression of SCN9A mRNA (PMID 27188386)
- [NOG protein co-treated with Valproic Acid co-treated with the compound co-treated with 4-(5-benzo(1,3)dioxol-5-yl-4-pyridin-2-yl-1H-imidazol-2-yl)benzamide] results in increased expression of SCNN1A mRNA (PMID 27188386)
- [NOG protein co-treated with Valproic Acid co-treated with the compound co-treated with 4-(5-benzo(1,3)dioxol-5-yl-4-pyridin-2-yl-1H-imidazol-2-yl)benzamide] results in increased expression of SCPEP1 mRNA (PMID 27188386)
- [NOG protein co-treated with Valproic Acid co-treated with the compound co-treated with 4-(5-benzo(1,3)dioxol-5-yl-4-pyridin-2-yl-1H-imidazol-2-yl)benzamide] results in increased expression of SCRG1 mRNA (PMID 27188386)
- [NOG protein co-treated with Valproic Acid co-treated with the compound co-treated with 4-(5-benzo(1,3)dioxol-5-yl-4-pyridin-2-yl-1H-imidazol-2-yl)benzamide] results in increased expression of SDCCAG8 mRNA (PMID 27188386)
- [NOG protein co-treated with Valproic Acid co-treated with the compound co-treated with 4-(5-benzo(1,3)dioxol-5-yl-4-pyridin-2-yl-1H-imidazol-2-yl)benzamide] results in increased expression of SDF2L1 mRNA (PMID 27188386)
- [NOG protein co-treated with Valproic Acid co-treated with the compound co-treated with 4-(5-benzo(1,3)dioxol-5-yl-4-pyridin-2-yl-1H-imidazol-2-yl)benzamide] results in increased expression of SDK1 mRNA (PMID 27188386)

Compound: dorsomorphin (MeSH C516138)
